Relations of Homo sapiens CITED2 in Comparative Toxicogenomics Database, through Pathway Commons
Gene-to-gene relations here were derived automatically, often by joining two papers through a shared chemical. They need not mean that one gene acts on the other.

CITED2 changes the state of CASP3 [PMID 21660965]; PARP1 [PMID 21660965]; PTK2 [PMID 21660965]; TP53 [PMID 21660965].
CITED2 controls expression of BAX [PMID 21660965]; TP53 [PMID 21660965].
CITED2 has its expression controlled by NOG [PMID 27188386]; PIK3CA [PMID 20453058]; PPARG [PMID 16197558]; SOD1 [PMID 27629361]; TGFB1 [PMID 30165855].
CITED2 has its state changed by AQP7 [PMID 11972053, 32406909]; AQP9 [PMID 11972053, 19341753, 32406909]; AS3MT [PMID 28537708, 32406909]; CTSL [PMID 23968587, 32406909]; GSTO1 [PMID 16930657, 32406909]; PNP [PMID 12928150, 19248796, 32406909]; SLCO1B1 [PMID 16479312, 32406909].
CITED2 is affected by (-)-demecolcine [PMID 23649840]; 1,8-cineole [PMID 36331666]; 17beta-estradiol [PMID 11331657, 17404688, 19619570, 20106945, 20660070, 21632981 and 5 more]; 2,3,7,8-tetrachlorodibenzodioxine [PMID 14728982, 16054898, 18796159, 19619570, 19684285, 19692669 and 2 more]; 4-phenylbutyric acid [PMID 14583596]; Arsenic [PMID 25304211]; Arsenic Trioxide [PMID 15725085]; CGP 52608 [PMID 28238834]; Enterolactone [PMID 19167446]; Licochalcone B [PMID 33647349]; N(alpha)-methyl-L-tryptophan [PMID 31054353]; S-(1,2-dichlorovinyl)-L-cysteine [PMID 33725128]; Zinc deficiency [PMID 18593933]; all-trans-retinoic acid [PMID 17138961, 20488242, 20530235, 21934132, 33167477]; alpha-Zearalanol [PMID 11331657]; aristolochic acid A [PMID 33212167]; arsenite(3-) [PMID 31646340, 32406909]; azoxystrobin [PMID 33512557]; benzo[a]pyrene [PMID 17879257, 19770486, 27195522]; benzo[a]pyrene diol epoxide I [PMID 20018196]; bisphenol A [PMID 11331657, 21786754, 25181051, 30903817, 32145629, 35667523]; butan-1-ol [PMID 29432896]; cadmium atom [PMID 31646340, 35301059]; cadmium dichloride [PMID 26472689]; carbamazepine [PMID 25979313].
CITED2 is affected by celastrol [PMID 17010675]; ciglitazone [PMID 16197558]; cisplatin [PMID 18172885, 21660965, 27594783]; cobalt dichloride [PMID 19376846, 22202117]; copper(II) sulfate [PMID 19549813]; coumestrol [PMID 19167446]; crocidolite asbestos [PMID 18687144]; cycloheximide [PMID 19684285]; cyclosporin A [PMID 20106945, 21632981, 25562108]; cytarabine [PMID 21198554]; decabromodiphenyl ether [PMID 24834073]; diallyl trisulfide [PMID 34995734]; diethylstilbestrol [PMID 11331657]; dioxygen [PMID 27103661]; dorsomorphin [PMID 27188386]; entinostat [PMID 26272509, 27188386]; formaldehyde [PMID 20655997, 23649840]; fulvestrant [PMID 31646340]; gedunin [PMID 17010675]; genistein [PMID 11331657]; hydrogen peroxide [PMID 20044591]; indometacin [PMID 16984733]; leflunomide [PMID 28988120]; menadione [PMID 20044591]; methylmercury chloride [PMID 23179753, 26272509, 27188386].
CITED2 is affected by naphthoquinone [PMID 23811387]; nickel dichloride [PMID 21455298]; nickel sulfate [PMID 18651567]; panobinostat [PMID 26272509, 27188386]; progesterone [PMID 17404688, 20660070]; quercetin [PMID 21632981]; reactive oxygen species [PMID 25800948]; resorcinol [PMID 22623647]; silicon dioxide [PMID 25895662]; sodium dodecyl sulfate [PMID 31734321]; streptozocin; sulforaphane [PMID 31838189]; testosterone [PMID 33359661]; thimerosal [PMID 16870260]; titanium dioxide [PMID 34973136]; urethane [PMID 28818685]; valproic acid [PMID 28001369, 29154799]; zinc dichloride [PMID 22202117].
CITED2 is in a complex with G3BP1; RORA.